Pathway figure: Protein Kinases in Alzheimer’s Disease: Pioneering Insights into Pathogenesis and Therapeutic Breakthroughs
Paper: Protein Kinases in Alzheimer’s Disease: Pioneering Insights into Pathogenesis and Therapeutic Breakthroughs. Mohd Qasid Lari, et al. Curr Neuropharmacol. 2025 Oct 08;24(5). PMC13270009, F2
Text mining of the figure suggests these Homo sapiens genes: CDK5, BACE1, APP

Caption: Impact of CDK5 in the pathogenesis of AD through Aβ formation and tau phosphorylation, and the effect of quercetin in the management of this disease by inhibiting the Ca2+ calpain pathway
